PIGU: pathway-derived functional interactions
Reactome functional interaction network. Organism: Homo sapiens.

- PIGU acts on [catalysis] PLAUR.
- PIGU is functionally linked, without direction, to [same complex] GPAA1, PIGK, PIGS, PIGT.